norcodeine
Homo sapiens, Comparative Toxicogenomics Database, MeSH C010414

Interactions in context:
- [CYP3A4 protein results in increased metabolism of Codeine] which results in increased chemical synthesis of norcodeine (PMID 16595712)

Effects on cell and tissue processes:
- [CYP3A4 protein results in increased oxidative demethylation] which results in increased chemical synthesis of norcodeine (PMID 16595712)
